A lipid-related gene of Arabidopsis thaliana (LIPID MAPS Proteome Database).

EC Number: 3.1.1.-
Similarity: Belongs to the 'GDSL' lipolytic enzyme family. {ECO:0000305}.
Subcellular Location: Secreted {ECO:0000305}.
BioCyc pathways: sinapate ester biosynthesis
GO function: hydrolase activity, acting on ester bonds (IEA)
GO process: lipid catabolic process (IEA)
GO component: extracellular region (IEA)
Domains: Lipase, GDSL

The entry described above is AT1G28650, GDSL esterase/lipase (Arabidopsis thaliana).